Relations of Homo sapiens PSMG2 in Comparative Toxicogenomics Database, through Pathway Commons
Pathway Commons computed the links between genes from records about chemicals. Many just mean that two genes share a chemical or a treatment in the cited papers.

PSMG2 has its expression controlled by INS [PMID 28628672].
PSMG2 is affected by 3-isobutyl-1-methyl-7H-xanthine [PMID 28628672]; Lactic Acid [PMID 30851411]; aflatoxin B1 [PMID 27153756]; benzo[a]pyrene diol epoxide I [PMID 19150397]; bisphenol A [PMID 28628672, 29275510, 30816183, 32528016, 37567409]; crocidolite asbestos [PMID 29523930]; dexamethasone [PMID 28628672]; indometacin [PMID 28628672]; ivermectin [PMID 32959892]; ozone [PMID 35430440]; paracetamol [PMID 21420995, 33387578]; valproic acid [PMID 29154799].